Organism: Escherichia coli (strain K12 / DH10B)

Sub-pathway: oxaloacetate from (S)-malate (quinone route)
Step 1 of 1: Probable malate:quinone oxidoreductase, gene mqo (ECDH10B_2367), UniProt B1X8A6, EC 1.1.5.4
  (S)-malate + a quinone = a quinol + oxaloacetate [RHEA:46012]
  Cofactors: FAD
  Evidence for the pathway: by sequence model

Sub-pathway: succinate from succinyl-CoA (ligase route)
Step 1 of 1: Succinate--CoA ligase [ADP-forming] subunit beta, gene sucC (ECDH10B_0794), UniProt B1X6Q8, EC 6.2.1.5
  succinyl-CoA + ADP + phosphate => succinate + ATP + CoA [RHEA:17661]
  succinyl-CoA + GDP + phosphate => GTP + succinate + CoA [RHEA:22120]
  Cofactors: Mg(2+)
  Function: Succinyl-CoA synthetase functions in the citric acid cycle (TCA), coupling the hydrolysis of succinyl-CoA to the synthesis of either ATP or GTP and thus represents the only step of substrate-level phosphorylation in the TCA. The beta subunit provides nucleotide specificity of the enzyme and binds the substrate succinate, while the binding sites for coenzyme A and phosphate are found in the alpha subunit.
  Evidence for the pathway: by sequence model

Pathway: tricarboxylic acid cycle (carbohydrate metabolism) in Escherichia coli (strain K12 / DH10B).
